# CREBBP

Organism: Mus musculus
Source: iPTMnet
Note: the organism is that of the substrates

Substrates (acetylation sites) (2):
- Gata1 (GATA binding protein 1): K246 (UniProt); K252 (UniProt); K312 (UniProt); PMID 10207073
- H2ax (H2A.X variant histone): K37 (UniProt); PMID 20488183
